MNXR114372: trans-cinnamate carboxy-lyase

Reaction: (E)-cinnamate + H(+) = CO2 + styrene
Mass and charge balanced.
Compounds:
- (E)-cinnamate (MNXM1371727; chebi:15669), C9H7O2, charge -1, SMILES O=C([O-])/C=C/C1=CC=CC=C1
- H(+) (MNXM1; mnx:PROTON), H, charge 1, SMILES [H+]
- CO2 (MNXM13; chebi:16526), CO2, charge 0, SMILES O=C=O
- styrene (MNXM732935; chebi:27452), C8H8, charge 0, SMILES C=CC1=CC=CC=C1
EC numbers: 4.1.1.-; 4.1.1.102 (phenacrylate decarboxylase)

The same reaction in each source database:
- KEGG R11070 (trans-cinnamate carboxy-lyase): trans-Cinnamate <=> Styrene + CO2
- MetaCyc RXN-803: trans-cinnamate + H+ => styrene + CO2
- Rhea 46920: (E)-cinnamate + H(+) = styrene + CO2
- ModelSEED rxn24574 (RXN-803.c): H+ + (E)-Cinnamate = CO2 + Styrene
